Pathway: dTTP biosynthesis
Organism: Levilactobacillus brevis (strain ATCC 367 / BCRC 12310 / CIP 105137 / JCM 1170 / LMG 11437 / NCIMB 947 / NCTC 947) (Lactobacillus brevis)

Class: Pyrimidine metabolism

Member: Thymidylate synthase, gene thyA (LVIS_0784), UniProt Q03S95, EC 2.1.1.45
  dUMP + (6R)-5,10-methylene-5,6,7,8-tetrahydrofolate = 7,8-dihydrofolate + dTMP [RHEA:12104]
  Location: Cytoplasm
  Evidence for the pathway: by sequence model
